MNXR165280: reaction in the MetaNetX namespace

Reaction: beta-D-glucose + tomatidine galactoside = gamma-tomatine + H2O
Mass and charge balanced.
Compounds:
- beta-D-glucose (MNXM1364060; chebi:15903), C6H12O6, charge 0, SMILES OC[C@H]1O[C@@H](O)[C@H](O)[C@@H](O)[C@@H]1O
- tomatidine galactoside (MNXM683690; metacycM:CPD-18641), C33H55NO7, charge 0, SMILES C[C@H]1CC[C@]2(NC1)O[C@H]1C[C@H]3[C@@H]4CC[C@H]5C[C@@H](O[C@@H]6O[C@H](CO)[C@H](O)[C@H](O)[C@H]6O)CC[C@]5(C)[C@H]4CC[C@]3(C)[C@H]1[C@@H]2C
- gamma-tomatine (MNXM521830; metacycM:CPD-18640), C39H65NO12, charge 0, SMILES C[C@H]1CC[C@]2(NC1)O[C@H]1C[C@H]3[C@@H]4CC[C@H]5C[C@@H](O[C@@H]6O[C@H](CO)[C@H](O[C@@H]7O[C@H](CO)[C@@H](O)[C@H](O)[C@H]7O)[C@H](O)[C@H]6O)CC[C@]5(C)[C@H]4CC[C@]3(C)[C@H]1[C@@H]2C
- H2O (WATER; mnx:WATER), H2O, charge 0, SMILES [H]O[H]
EC numbers: 3.2.1

The same reaction in each source database:
- MetaCyc RXN18C3-18: gamma-tomatine + H2O => tomatidine galactoside + beta-D-glucopyranose
